Caffeine metabolism (pathway)

ModelSEED model template for Gram-negative bacteria, version 7. Each reaction is followed by the functional roles that bring it into a model.

S-Adenosyl-L-methionine + Xanthosine <=> S-Adenosyl-homocysteine + 7-Methylxanthosine (rxn07707; conditional)
H2O + 7-Methylxanthosine <=> H+ + D-Ribose + 7-Methylxanthine (rxn07708; conditional)
S-Adenosyl-L-methionine + 7-Methylxanthine <=> S-Adenosyl-homocysteine + H+ + Theobromine (rxn07709; conditional)
S-Adenosyl-L-methionine + Theobromine <=> S-Adenosyl-homocysteine + H+ + Caffeine (rxn07710; conditional)
NADPH + O2 + H+ + Caffeine => H2O + NADP + Formaldehyde + Paraxanthine (rxn07729; conditional)
S-Adenosyl-L-methionine + Paraxanthine <=> S-Adenosyl-homocysteine + H+ + Caffeine (rxn07711; conditional)
NADH + O2 + H+ + Caffeine => H2O + NAD + Formaldehyde + Paraxanthine (rxn07744; conditional)
NADH + O2 + H+ + Paraxanthine => H2O + NAD + Formaldehyde + 7-Methylxanthine (rxn07747; conditional)
S-Adenosyl-L-methionine + 7-Methylxanthine <=> S-Adenosyl-homocysteine + H+ + Paraxanthine (rxn07712; gapfilling)
NADPH + O2 + H+ + Paraxanthine => H2O + NADP + Formaldehyde + 7-Methylxanthine (rxn07748; conditional)
NADH + O2 + H+ + 7-Methylxanthine => H2O + NAD + Formaldehyde + XAN (rxn07755; conditional)
H2O + O2 + 1-Methylxanthine => H2O2 + 1-Methyluric acid (rxn07732; conditional)
NADH + O2 + H+ + Caffeine => H2O + NAD + Formaldehyde + Theobromine (rxn07745; conditional)
NADH + O2 + H+ + Theobromine => H2O + NAD + Formaldehyde + 7-Methylxanthine (rxn07751; conditional)
NADPH + O2 + H+ + 7-Methylxanthine => H2O + NADP + Formaldehyde + XAN (rxn07756; conditional)
NADPH + O2 + H+ + Caffeine => H2O + NADP + Formaldehyde + Theobromine (rxn07746; conditional)
NADPH + O2 + H+ + Theobromine => H2O + NADP + Formaldehyde + 7-Methylxanthine (rxn07752; conditional)
H2O + O2 + 7-Methylxanthine => H2O2 + 7-Methyluric acid (rxn07769; conditional)
NADH + O2 + H+ + Paraxanthine => H2O + NAD + Formaldehyde + 1-Methylxanthine (rxn07749; conditional)
NADH + O2 + H+ + 1-Methylxanthine => H2O + NAD + Formaldehyde + XAN (rxn07759; conditional)
NADPH + O2 + H+ + Paraxanthine => H2O + NADP + Formaldehyde + 1-Methylxanthine (rxn07750; conditional)
NADPH + O2 + H+ + 1-Methylxanthine => H2O + NADP + Formaldehyde + XAN (rxn07760; conditional)
NADH + O2 + H+ + Theobromine => H2O + NAD + Formaldehyde + 3-Methylxanthine (rxn07753; conditional)
NADH + O2 + H+ + 3-Methylxanthine => H2O + NAD + Formaldehyde + XAN (rxn07757; conditional)
NADPH + O2 + H+ + Theobromine => H2O + NADP + Formaldehyde + 3-Methylxanthine (rxn07754; conditional)
NADPH + O2 + H+ + 3-Methylxanthine => H2O + NADP + Formaldehyde + XAN (rxn07758; conditional)
NADH + O2 + H+ + Caffeine => H2O + NAD + Formaldehyde + Theophylline (rxn07761; conditional)
NADH + O2 + H+ + Theophylline => H2O + NAD + Formaldehyde + 3-Methylxanthine (rxn07763; conditional)
NADPH + O2 + H+ + Caffeine => H2O + NADP + Formaldehyde + Theophylline (rxn07762; conditional)
NADPH + O2 + H+ + Theophylline => H2O + NADP + Formaldehyde + 3-Methylxanthine (rxn07764; conditional)
NADH + O2 + H+ + Theophylline => H2O + NAD + Formaldehyde + 1-Methylxanthine (rxn07765; conditional)
NADPH + O2 + H+ + Theophylline => H2O + NADP + Formaldehyde + 1-Methylxanthine (rxn07766; conditional)
H2O + O2 + Paraxanthine => H2O2 + 1,7-Dimethyluric acid (rxn07767; conditional)
H2O + O2 + Theobromine => H2O2 + 3,7-Dimethyluric acid (rxn07768; conditional)